Signaling by PDGF

Organism: Homo sapiens
Source: Reactome R-HSA-186797

Platelet-derived Growth Factor (PDGF) is a potent stimulator of growth and motility of connective tissue cells such as fibroblasts and smooth muscle cells as well as other cells such as capillary endothelial cells and neurons.The PDGF family of growth factors is composed of four different polypeptide chains encoded by four different genes. The classical PDGF chains, PDGF-A and PDGF-B, and more recently discovered PDGF-C and PDGF-D. The four PDGF chains assemble into disulphide-bonded dimers via homo- or heterodimerization, and five different dimeric isoforms have been described so far; PDGF-AA, PDGF-AB, PDGF-BB, PDGF-CC and PDGF-DD. It is notable that no heterodimers involving PDGF-C and PDGF-D chains have been described. PDGF exerts its effects by binding to, and activating, two protein tyrosine kinase (PTK) receptors, alpha and beta. These receptors dimerize and undergo autophosphorylation. The phosphorylation sites then attract downstream effectors to transduct the signal into the cell.
References, PMID: 9739761, 10508235, 15207811

Part of: Signaling by Receptor Tyrosine Kinases
Contains the pathways:
- Downstream signal transduction

Steps, following the curated links (steps without a link are placed after those that make their inputs):

1. Translocation of PDGF from ER to Golgi
Inputs: PDGF precursor dimers (AA, BB, A/B, CC, DD) [endoplasmic reticulum lumen]
Outputs: PDGF precursor dimers (AA, BB, A/B, CC, DD) [Golgi membrane]
All the newly synthesized PDGF chains are dimerized in the ER and thereafter transferred to the Golgi complex for proteolytic processing. The four PDGF chains assemble into disulphide-bonded dimers via homo- or heterodimerization, and five different dimeric isoforms have been described so far; PDGF-AA, PDGF-AB, PDGF-BB, PDGF-CC and PDGF-DD.
Where:
  PDGF precursor dimers (AA, BB, A/B, CC, DD) = any of PDGF A-chain precursor dimer, PDGF B-chain precursor dimer, PDGF-D chain precursor dimer, PDGF-C chain precursor dimer, PDGF AB precursor heterodimer
  PDGF A-chain precursor dimer = complex of 2 PDGF A isoforms
  PDGF A isoforms = any of PDGFA-1(1-211), PDGFA-2
  PDGF B-chain precursor dimer = complex of 2 PDGFB(1-241)
  PDGF-D chain precursor dimer = complex of 2 PDGFD(19-370)
  PDGF-C chain precursor dimer = complex of 2 PDGFC-1
  PDGF AB precursor heterodimer = complex of PDGFA-2, PDGFB(1-241)
References, PMID: 1639841, 15207811
Followed by: step 4, step 2, step 3, step 11

2. PDGF-BB clevage by Furin
Inputs: proPDGF-BB dimer [Golgi membrane]
Outputs: active PDGF-BB dimer [extracellular region] + 2 Cleaved PDGF-B peptides [Golgi lumen]
Catalysed by: Furin [Golgi membrane], serine-type endopeptidase activity (EC 3.4.21.-)
After dimerization of the PDGF-A and PDGF-B chains in the ER of producing cells, the dimers are proteolytically cleaved in the trans-Golgi network during protein maturation and secretion. The dibasic-specific proprotein convertase, furin, or related convertases are involved in the conversion of proPDGF forms to active PDGF forms. PDGF-A chains are expressed as two different isoforms, a longer and a shorter form.The longer (241 aa) is less common and differs from the shorter one (196 aa) by a C-terminal extension of 18 aa (Beckmann et al. 1988, Ostman et al. 1992). The PDGF-A chains are cleaved singly at the RRKR sequence at 86 position to yield predominantly, the secreted PDGF-AA forms, while PDGF-BB are reported that at least three forms of PDGF-BB can be formed (Seidah & Prat 2002). This includes an approx 24 kDa form retained intracellularly and degraded in lysosomes, a secreted approx 30 kDa form and an approx 40 kDa cell surface-associated form. PDGF-B is processed at the 'RGRR' sequence at position 81 and a second clevage close to residues 'ARPVT' at position 190 (Siegfried et al. 2005, Ostman et al. 1992, Heldin & Westermark 1999).
Where:
  proPDGF-BB dimer = complex of 2 PDGFB(1-241)
  active PDGF-BB dimer = complex of 2 Processed PDGF-B
  Processed PDGF-B = any of PDGFB (82-190), PDGFB(82-241)
  Cleaved PDGF-B peptides = any of PDGFB(1-81), PDGFB(191-241)
References, PMID: 16007151, 12463163, 1639841, 2842868, 10508235, 15207811
Followed by: step 5

3. PDGF-AB clevage by Furin
Inputs: proPDGF-AB dimer [Golgi membrane]
Outputs: PDGF A/B heterodimer [extracellular region] + N-ter PDGFA-2 fragment [Golgi lumen] + Cleaved PDGF-B peptides [Golgi lumen]
Catalysed by: Furin [Golgi membrane], serine-type endopeptidase activity (EC 3.4.21.-)
After dimerization of the PDGF-A and PDGF-B chains in the ER of producing cells, the dimers are proteolytically cleaved in the trans-Golgi network during protein maturation and secretion. The dibasic-specific proprotein convertase, furin, or related convertases are involved in the conversion of proPDGF forms to active PDGF forms. PDGF-A chains are expressed as two different isoforms, a longer and a shorter form.The longer (241 aa) is less common and differs from the shorter one (196 aa) by a C-terminal extension of 18 aa (Beckmann et al. 1988, Ostman et al. 1992). The PDGF-A chains are cleaved singly at the RRKR sequence at 86 position to yield predominantly, the secreted PDGF-AA forms, while PDGF-BB are reported that at least three forms of PDGF-BB can be formed (Seidah & Prat 2002). This includes an approx 24 kDa form retained intracellularly and degraded in lysosomes, a secreted approx 30 kDa form and an approx 40 kDa cell surface-associated form. PDGF-B is processed at the 'RGRR' sequence at position 81 and a second clevage close to residues 'ARPVT' at position 190 (Siegfried et al. 2005, Ostman et al. 1992, Heldin & Westermark 1999).
Where:
  proPDGF-AB dimer = complex of PDGFB(1-241), PDGFA-2
  PDGF A/B heterodimer = complex of PDGFA-2, PDGFB (82-190)
References, PMID: 16007151, 12463163, 1639841, 2842868, 10508235, 15207811
Followed by: step 5

4. PDGF-AA clevage by Furin
Inputs: proPDGF-AA dimer [Golgi membrane]
Outputs: 2 N-ter PDGF-A fragment [Golgi lumen] + active PDGF-AA dimer [extracellular region]
Catalysed by: Furin [Golgi membrane], serine-type endopeptidase activity (EC 3.4.21.-)
After dimerization of the PDGF-A and PDGF-B chains in the ER of producing cells, the dimers are proteolytically cleaved in the trans-Golgi network during protein maturation and secretion. The dibasic-specific proprotein convertase, furin, or related convertases are involved in the conversion of proPDGF forms to active PDGF forms. PDGF-A chains are expressed as two different isoforms, a longer and a shorter form.The longer (241 aa) is less common and differs from the shorter one (196 aa) by a C-terminal extension of 18 aa (Beckmann et al. 1988, Ostman et al. 1992). The PDGF-A chains are cleaved singly at the RRKR sequence at 86 position to yield predominantly, the secreted PDGF-AA forms, while PDGF-BB are reported that at least three forms of PDGF-BB can be formed (Seidah & Prat 2002). This includes an approx 24 kDa form retained intracellularly and degraded in lysosomes, a secreted approx 30 kDa form and an approx 40 kDa cell surface-associated form. PDGF-B is processed at the 'RGRR' sequence at position 81 and a second clevage close to residues 'ARPVT' at position 190 (Siegfried et al. 2005, Ostman et al. 1992, Heldin & Westermark 1999).
Where:
  proPDGF-AA dimer = complex of 2 PDGF A isoforms
  N-ter PDGF-A fragment = any of N-ter PDGFA-2 fragment, N-ter PDGFA-1 fragment
  active PDGF-AA dimer = complex of 2 Active platelet-derived growth factor A chain isoforms
  Active platelet-derived growth factor A chain isoforms = any of PDGFA-1, PDGFA-2
References, PMID: 16007151, 12463163, 1639841, 2842868, 10508235, 15207811
Followed by: step 10, step 5

5. PDGF dimer binds two receptors simultaneously
Inputs: Active PDGF dimers (AA, AB, BB) [extracellular region] + 2 PDGFRA, PDGFRB [plasma membrane]
Outputs: PDGF:PDGF receptor dimer [plasma membrane]
Inhibited by: PDGFR:type II PDGFR-binding TKIs [plasma membrane] | PDGFRA:olaratumab [plasma membrane]
PDGF dimer binds two receptors simultaneously. The receptors dimerise on ligand binding and undergo conformational change which is key to receptor autophosphorylation (reviewed in Heldin et al, 1998). PDGFRA and PDGFRB activity can be inhibited by binding to type I and type II tyrosine kinase inhibitors (reviewed in Roskoski, 2018). Type I inhibitors such as crenolanib, avripatinib and pazopanib, bind to the active conformation of the receptor, while type II inhibitors like imatinib, sorafenib and others bind to the inactive conformation (Gril et al, 2013; Wang et al, 2014; Mathias et al, 2015; Meliau et al, 2017; Lombardo et al, 2004; Chen et al, 2006; Matsui et al, 2008; Liu et al, 2011; Hilberg et al, 2008; Hilberg et al, 2017; Wilhelm et al, 2002; Strumberg et al, 2005; Mendel et al, 2003; Roskoski, 2007). PDGFRA signaling can also be inhibited by the monoclonal antibody olaratumab, which interferes with binding of AA, BB and CC ligand to the receptor (Gerber et al, 2012; Loizos et al, 2005; Matei et al, 2006; Russell et al, 2010; Stock et al, 2007).
Where:
  Active PDGF dimers (AA, AB, BB) = any of active PDGF-AA dimer, active PDGF-BB dimer, PDGF A/B heterodimer
  PDGFRA, PDGFRB = any of PDGFRA, PDGFRB
  PDGF:PDGF receptor dimer = complex of PDGF receptor dimer, Active PDGF dimers (AA, AB, BB)
  PDGF receptor dimer = any of Alpha receptor homodimer, Alpha-Beta receptor heterodimer, Beta receptor homodimer
  Alpha receptor homodimer = complex of 2 PDGFRA
  Alpha-Beta receptor heterodimer = complex of PDGFRB, PDGFRA
  Beta receptor homodimer = complex of 2 PDGFRB
  PDGFR:type II PDGFR-binding TKIs = complex of type II PDGFR-binding tyrosine kinase inhibitors, PDGFRA, PDGFRB
  type II PDGFR-binding tyrosine kinase inhibitors = any of Inlyta®, dasatinib, imatinib, E7080, AB1010, AMN107, BIBF1120, AP24534, regorafenib, sorafenib, Sutent, DCC2618
  Inlyta® = axitinib [Guide to Pharmacology:5659]
  dasatinib = dasatinib [Guide to Pharmacology:5678]
  imatinib = imatinib [Guide to Pharmacology:5687]
  E7080 = lenvatinib [Guide to Pharmacology:7426]
  AB1010 = masitinib [Guide to Pharmacology:5656]
  AMN107 = nilotinib [Guide to Pharmacology:5697]
  BIBF1120 = nintedanib [Guide to Pharmacology:5936]
  AP24534 = ponatinib [Guide to Pharmacology:5890]
  regorafenib = regorafenib [Guide to Pharmacology:5891]
  sorafenib = sorafenib [Guide to Pharmacology:5711]
  Sutent = sunitinib [Guide to Pharmacology:5713]
  DCC2618 = ripretinib [Guide to Pharmacology:9175]
  PDGFRA:olaratumab = complex of IMC-3G3 (9172), PDGFRA
References, PMID: 29408302, 17367763, 29263244, 22933705, 21251937, 25328409, 18559524, 12538485, 20813817, 9739761, 12369853, 15615512, 16436588, 28435517, 17943726, 16474853, 17604334, 23583652, 25597754, 16331269
Followed by: step 6, step 9, step 7

6. Autophosphorylation of PDGF beta receptors
Inputs: PDGF beta receptor:PDGF chain B homodimer [plasma membrane] + 24 ATP [cytosol]
Outputs: 24 ADP [cytosol] + Phospho PDGF beta receptor: PDGF chain B homodimer [plasma membrane]
Catalysed by: PDGF beta receptor:PDGF chain B homodimer [plasma membrane], protein tyrosine kinase activity (active unit: active PDGF-BB dimer) (EC 2.7.10.2)
Receptor dimerisation is key event in PDGF receptor activation. The intracellular regions of the receptors are juxtaposed which allows trans-phosphorylation between the two receptors in the complex.
The autophosphorylation site Y857 located inside the kinase domain of beta-receptor (PDGFRB) is important for activation of the kinase. This tyrosine is conserved in the alpha-receptor (PDGFRA), where it corresponsds to Y849, and in almost all other tyrosine kinase receptors. The other known autophosphorylation sites are localized outside the kinase domains of the alpha- and beta- receptors; of the 15( beta) or 16 (alpha) tyrosine residues in the intracellular, non-catalytic part of the beta- or alpha receptor, 11 and 10, respectively, are autophosphorylation sites (reviewed in Heldin et al, 1998).
PDGFRA and PDGFRB activity can be inhibited by binding to type I and type II tyrosine kinase inhibitors (reviewed in Roskoski, 2018). Type I inhibitors such as crenolanib, avripatinib and pazopanib, bind to the active conformation of the receptor and inhibit trans-autophosphorylation (Ip et al, 2018; Evans et al, 2017; Davids et al, 2009; reviewed in Roskoski, 2018; Klug et al, 2018; Papadopoulos and Lennartsson, 2016).
Where:
  PDGF beta receptor:PDGF chain B homodimer = complex of active PDGF-BB dimer, Beta receptor homodimer
  Phospho PDGF beta receptor: PDGF chain B homodimer = complex of active PDGF-BB dimer, Phospho-beta receptor homodimer
  Phospho-beta receptor homodimer = complex of 2 p-12Y-PDGFRB
  p-12Y-PDGFRB: with O4'-phospho-L-tyrosine at 1009, O4'-phospho-L-tyrosine at 1021, O4'-phospho-L-tyrosine at 579, O4'-phospho-L-tyrosine at 581, O4'-phospho-L-tyrosine at 716, O4'-phospho-L-tyrosine at 740, O4'-phospho-L-tyrosine at 751, O4'-phospho-L-tyrosine at 763, O4'-phospho-L-tyrosine at 771, O4'-phospho-L-tyrosine at 775, O4'-phospho-L-tyrosine at 778, O4'-phospho-L-tyrosine at 857
References, PMID: 9739761
Followed by: step 8
Leads on, in another pathway, to: Crk binds to the active PDGF receptor (in Downstream signal transduction); SH2 domain of Src binds to the active receptor (in Downstream signal transduction); Nck binds to the active PDGF receptor (in Downstream signal transduction); Grb7 binds to the active PDGF receptor (in Downstream signal transduction); SHP2 binds to the active receptor (in Downstream signal transduction); PI3-kinase binds to the active receptor (in Downstream signal transduction); GAP binds to PDGF-beta receptors only (in Downstream signal transduction); STAT binds to the active receptor (in Downstream signal transduction); PLC-gamma binds to the active receptor (in Downstream signal transduction); GRB2:SOS1 complex binds to the active receptor (in Downstream signal transduction)

7. Autophosphorylation of PDGF alpha/beta receptors
Inputs: PDGF alpha/beta:PDGF AB and BB dimers [plasma membrane] + 23 ATP [cytosol]
Outputs: 23 ADP [cytosol] + Phospho PDGF alpha-beta dimer:PDGF AB or BB dimers [plasma membrane]
Catalysed by: PDGF alpha/beta:PDGF AB and BB dimers [plasma membrane], protein tyrosine kinase activity (active unit: Alpha-Beta receptor heterodimer) (EC 2.7.10.2)
Receptor dimerisation is key event in PDGF receptor activation. The intracellular regions of the receptors are juxtaposed which allows trans-phosphorylation between the two receptors in the complex.
The autophosphorylation site Y857 located inside the kinase domain of beta-receptor (PDGFRB) is important for activation of the kinase. This tyrosine is conserved in the alpha-receptor (PDGFRA), where it corresponsds to Y849, and in almost all other tyrosine kinase receptors. The other known autophosphorylation sites are localized outside the kinase domains of the alpha- and beta- receptors; of the 15( beta) or 16 (alpha) tyrosine residues in the intracellular, non-catalytic part of the beta- or alpha receptor, 11 and 10, respectively, are autophosphorylation sites (reviewed in Heldin et al, 1998).
PDGFRA and PDGFRB activity can be inhibited by binding to type I and type II tyrosine kinase inhibitors (reviewed in Roskoski, 2018). Type I inhibitors such as crenolanib, avripatinib and pazopanib, bind to the active conformation of the receptor and inhibit trans-autophosphorylation (Ip et al, 2018; Evans et al, 2017; Davids et al, 2009; reviewed in Roskoski, 2018; Klug et al, 2018; Papadopoulos and Lennartsson, 2016).
Where:
  PDGF alpha/beta:PDGF AB and BB dimers = complex of Alpha-Beta receptor heterodimer, PDGF AB or BB homodimers
  PDGF AB or BB homodimers = any of active PDGF-BB dimer, PDGF A/B heterodimer
  Phospho PDGF alpha-beta dimer:PDGF AB or BB dimers = complex of Phospho-alpha-Phospho-beta receptor heterodimer, PDGF AB or BB homodimers
  Phospho-alpha-Phospho-beta receptor heterodimer = complex of p-11Y-PDGFRA, p-12Y-PDGFRB
  p-11Y-PDGFRA: with O4'-phospho-L-tyrosine at 1018, O4'-phospho-L-tyrosine at 572, O4'-phospho-L-tyrosine at 574, O4'-phospho-L-tyrosine at 720, O4'-phospho-L-tyrosine at 731, O4'-phospho-L-tyrosine at 742, O4'-phospho-L-tyrosine at 754, O4'-phospho-L-tyrosine at 762, O4'-phospho-L-tyrosine at 768, O4'-phospho-L-tyrosine at 988, O4'-phospho-L-tyrosine at 849
References, PMID: 9739761
Followed by: step 8
Leads on, in another pathway, to: Crk binds to the active PDGF receptor (in Downstream signal transduction); SH2 domain of Src binds to the active receptor (in Downstream signal transduction); Nck binds to the active PDGF receptor (in Downstream signal transduction); Grb7 binds to the active PDGF receptor (in Downstream signal transduction); SHP2 binds to the active receptor (in Downstream signal transduction); PI3-kinase binds to the active receptor (in Downstream signal transduction); STAT binds to the active receptor (in Downstream signal transduction); PLC-gamma binds to the active receptor (in Downstream signal transduction); GRB2:SOS1 complex binds to the active receptor (in Downstream signal transduction)

8. PTPN12 dephosphorylates PDGFRB at Y1021
Inputs: p-PDGFRB homo and heterodimers [plasma membrane] + 2 H2O [cytosol]
Outputs: 2 Pi [cytosol] + p-PDGFRB homo and heterodimers dephosphorylated at Y1021 [plasma membrane]
Catalysed by: PTPN12 [cytosol], protein tyrosine phosphatase activity (active unit: PTPN12) (EC 3.1.3.48)
Protein tyrosine phosphatase PTNP12 dephosphorylates activated PDFRB (PDGF receptor beta) at tyrosine residue Y1021, which contributes to the tumor suppressor role of PTPN12 in triple negative breast cancer in addition to PTPN12-mediated dephosphorylation of ERBB2 (HER2) at Y1248 (Sun et al. 2011).
Where:
  p-PDGFRB homo and heterodimers = any of Phospho PDGF alpha-beta dimer:PDGF AB or BB dimers, Phospho PDGF beta receptor: PDGF chain B homodimer
  p-PDGFRB homo and heterodimers dephosphorylated at Y1021 = any of Phospho PDGF beta receptor: PDGF chain B homodimer dephosphorylated at Y1021, Phospho PDGF alpha-beta dimer:PDGF AB or BB dimers dephosphorylated at Y1021 of PDGFRB
  Phospho PDGF beta receptor: PDGF chain B homodimer dephosphorylated at Y1021 = complex of active PDGF-BB dimer, p-PDGFRB homodimer dephosphorylated at Y1021
  p-PDGFRB homodimer dephosphorylated at Y1021 = complex of 2 p-11Y-PDGFRB
  p-11Y-PDGFRB: with O4'-phospho-L-tyrosine at 1009, O4'-phospho-L-tyrosine at 579, O4'-phospho-L-tyrosine at 581, O4'-phospho-L-tyrosine at 716, O4'-phospho-L-tyrosine at 740, O4'-phospho-L-tyrosine at 751, O4'-phospho-L-tyrosine at 763, O4'-phospho-L-tyrosine at 771, O4'-phospho-L-tyrosine at 775, O4'-phospho-L-tyrosine at 778, O4'-phospho-L-tyrosine at 857
  Phospho PDGF alpha-beta dimer:PDGF AB or BB dimers dephosphorylated at Y1021 of PDGFRB = complex of p-11Y-PDGFRA:p-11Y-PDGFRB, PDGF AB or BB homodimers
  p-11Y-PDGFRA:p-11Y-PDGFRB = complex of p-11Y-PDGFRB, p-11Y-PDGFRA
References, PMID: 21376233

9. Autophosphorylation of PDGF alpha receptors
Inputs: PDGF alpha receptor: PDGF dimers [plasma membrane] + 22 ATP [cytosol]
Outputs: 22 ADP [cytosol] + Phospho PDGF alpha receptor:PDGF dimers [plasma membrane]
Catalysed by: PDGF alpha receptor: PDGF dimers [plasma membrane], protein tyrosine kinase activity (active unit: Alpha receptor homodimer) (EC 2.7.10.2)
Inhibited by: PDGFR:type I PDGFR-binding TKIs [plasma membrane]
Receptor dimerisation is key event in PDGF receptor activation. The intracellular regions of the receptors are juxtaposed which allows trans-phosphorylation between the two receptors in the complex.
The autophosphorylation site Y857 located inside the kinase domain of beta-receptor (PDGFRB) is important for activation of the kinase. This tyrosine is conserved in the alpha-receptor (PDGFRA), where it corresponsds to Y849, and in almost all other tyrosine kinase receptors. The other known autophosphorylation sites are localized outside the kinase domains of the alpha- and beta- receptors; of the 15( beta) or 16 (alpha) tyrosine residues in the intracellular, non-catalytic part of the beta- or alpha receptor, 11 and 10, respectively, are autophosphorylation sites (reviewed in Heldin et al, 1998).
PDGFRA and PDGFRB activity can be inhibited by binding to type I and type II tyrosine kinase inhibitors (reviewed in Roskoski, 2018). Type I inhibitors such as crenolanib, avripatinib and pazopanib, bind to the active conformation of the receptor and inhibit trans-autophosphorylation (Ip et al, 2018; Evans et al, 2017; Davids et al, 2009; reviewed in Roskoski, 2018; Klug et al, 2018; Papadopoulos and Lennartsson, 2016).
Where:
  PDGF alpha receptor: PDGF dimers = complex of Alpha receptor homodimer, Active PDGF dimers (AA, AB, BB)
  Phospho PDGF alpha receptor:PDGF dimers = complex of Phospho-alpha receptor homodimer, Active PDGF dimers (AA, AB, BB)
  Phospho-alpha receptor homodimer = complex of 2 p-11Y-PDGFRA
  PDGFR:type I PDGFR-binding TKIs = complex of PDGF alpha receptor: PDGF dimers, type I PDGFR-binding tyrosine kinase inhibitors
  type I PDGFR-binding tyrosine kinase inhibitors = any of GW 78603, ARO-002, BLU285
  GW 78603 = pazopanib [Guide to Pharmacology:5698]
  ARO-002 = crenolanib [Guide to Pharmacology:7882]
  BLU285 = avapritinib [Guide to Pharmacology:10368]
References, PMID: 29137923, 30389923, 29408302, 19564526, 9739761, 29093181, 29964125
Leads on, in another pathway, to: Crk binds to the active PDGF receptor (in Downstream signal transduction); SH2 domain of Src binds to the active receptor (in Downstream signal transduction); Nck binds to the active PDGF receptor (in Downstream signal transduction); Grb7 binds to the active PDGF receptor (in Downstream signal transduction); SHP2 binds to the active receptor (in Downstream signal transduction); PI3-kinase binds to the active receptor (in Downstream signal transduction); STAT binds to the active receptor (in Downstream signal transduction); PLC-gamma binds to the active receptor (in Downstream signal transduction); GRB2:SOS1 complex binds to the active receptor (in Downstream signal transduction)

10. PDGF binds to extracellular matrix proteins
Inputs: Extracellular matrix ligands + 2 PDGF A and B chains with retention motif
Outputs: PDGF A and B chains:ECM complex
Location: extracellular region
The long splice version of the PDGF-A chain as well as the COOH-terminal part of the PDGF-B precursor contain C-terminal protein motifs that confer retention of the secreted factors. In both the PDGF A- and B-chains, exon 6 encodes a basic sequence that mediates interaction with components of the extracellular matrix. PDGF binds to various types of collagens, thrombospondin and osteopontin; however, the major component of the matrix involved in PDGF binding is likely to be haparan sulphate. The negatively charged sulfate groups on the disaccharide building blocks of heparan sulfate (HS) polysaccharide chains provide binding sites for positively charged amino acid sequence motifs.
The precursor of the B-chain may be retained in the matrix; after maturation when the COOH-terminal retention sequence has been cleaved off, the molecule may become more diffusible.
Where:
  Extracellular matrix ligands = any of Collagens, SPP1, Heparan sulphate, Thrombospondin
  Collagens = any of Type IV collagen, Collagen type IX, Tropocollagen type VI, Collagen type II fibril, Collagen type III fibril, Collagen V
  Type IV collagen = any of 2xCOL4A1(173-1669):COL4A2(184-1712), Collagen alpha-3(IV):Collagen alpha-4(IV):Collagen alpha-5(IV) triple helix
  2xCOL4A1(173-1669):COL4A2(184-1712) = complex of COL4A2(184-1712), 2 COL4A1(173-1669)
  Collagen alpha-3(IV):Collagen alpha-4(IV):Collagen alpha-5(IV) triple helix = complex of COL4A3(29-1670), COL4A4(39-?), COL4A5(27-?)
  Collagen type IX = complex of COL9A3, COL9A1, COL9A2
  Tropocollagen type VI = complex of Collagen alpha-1(VI) chains, Collagen alpha-2(VI) chains, Collagen alpha 3-6(VI)
  Collagen alpha-1(VI) chains = any of 3x4Hyp-3Hyp-GalHyl-COL6A1, 3x4Hyp-3Hyp-5Hyl-COL6A1, 3x4Hyp-3Hyp-GlcGalHyl-COL6A1, 3x4Hyp-3Hyp-COL6A1, 3x4Hyp-GalHyl-COL6A1, 3x4Hyp-5Hyl-COL6A1, 3x4Hyp-GlcGalHyl-COL6A1, 3x4Hyp-COL6A1, GalHyl-COL6A1, 5Hyl-COL6A1, COL6A1, GlcGalHyl-COL6A1
  3x4Hyp-3Hyp-GalHyl-COL6A1: with 3 x (2S,4R)-4-hydroxyproline, (2S,3S)-3-hydroxyproline, O5-galactosyl-L-hydroxylysine
  3x4Hyp-3Hyp-5Hyl-COL6A1: with 3 x (2S,4R)-4-hydroxyproline, (2S,3S)-3-hydroxyproline, (2S,5R)-5-hydroxylysine
  3x4Hyp-3Hyp-GlcGalHyl-COL6A1: with 3 x (2S,4R)-4-hydroxyproline, (2S,3S)-3-hydroxyproline, O5-glucosylgalactosyl-L-hydroxylysine
  3x4Hyp-3Hyp-COL6A1: with 3 x (2S,4R)-4-hydroxyproline, (2S,3S)-3-hydroxyproline
  3x4Hyp-GalHyl-COL6A1: with 3 x (2S,4R)-4-hydroxyproline, O5-galactosyl-L-hydroxylysine
  3x4Hyp-5Hyl-COL6A1: with 3 x (2S,4R)-4-hydroxyproline, (2S,5R)-5-hydroxylysine
  3x4Hyp-GlcGalHyl-COL6A1: with 3 x (2S,4R)-4-hydroxyproline, O5-glucosylgalactosyl-L-hydroxylysine
  3x4Hyp-COL6A1: with 3 x (2S,4R)-4-hydroxyproline
  GalHyl-COL6A1: with O5-galactosyl-L-hydroxylysine
  5Hyl-COL6A1: with (2S,5R)-5-hydroxylysine
  GlcGalHyl-COL6A1: with O5-glucosylgalactosyl-L-hydroxylysine
  Collagen alpha-2(VI) chains = any of 3x4Hyp-3Hyp-GalHyl-COL6A2, 3x4Hyp-3Hyp-5Hyl-COL6A2, 3x4Hyp-3Hyp-GlcGalHyl-COL6A2, 3x4Hyp-3Hyp-COL6A2, 3x4Hyp-GalHyl-COL6A2, 3x4Hyp-5Hyl-COL6A2, 3x4Hyp-GlcGalHyl-COL6A2, 3x4Hyp-COL6A2, GalHyl-COL6A2, 5Hyl-COL6A2, COL6A2, GlcGalHyl-COL6A2
  3x4Hyp-3Hyp-GalHyl-COL6A2: with 3 x (2S,4R)-4-hydroxyproline, (2S,3S)-3-hydroxyproline, O5-galactosyl-L-hydroxylysine
  3x4Hyp-3Hyp-5Hyl-COL6A2: with 3 x (2S,4R)-4-hydroxyproline, (2S,3S)-3-hydroxyproline, (2S,5R)-5-hydroxylysine
  3x4Hyp-3Hyp-GlcGalHyl-COL6A2: with 3 x (2S,4R)-4-hydroxyproline, (2S,3S)-3-hydroxyproline, O5-glucosylgalactosyl-L-hydroxylysine
  3x4Hyp-3Hyp-COL6A2: with 3 x (2S,4R)-4-hydroxyproline, (2S,3S)-3-hydroxyproline
  3x4Hyp-GalHyl-COL6A2: with 3 x (2S,4R)-4-hydroxyproline, O5-galactosyl-L-hydroxylysine
  3x4Hyp-5Hyl-COL6A2: with 3 x (2S,4R)-4-hydroxyproline, (2S,5R)-5-hydroxylysine
  3x4Hyp-GlcGalHyl-COL6A2: with 3 x (2S,4R)-4-hydroxyproline, O5-glucosylgalactosyl-L-hydroxylysine
  3x4Hyp-COL6A2: with 3 x (2S,4R)-4-hydroxyproline
  GalHyl-COL6A2: with O5-galactosyl-L-hydroxylysine
  5Hyl-COL6A2: with (2S,5R)-5-hydroxylysine
  GlcGalHyl-COL6A2: with O5-glucosylgalactosyl-L-hydroxylysine
  Collagen alpha 3-6(VI) = any of Collagen alpha-3(VI) chains, Collagen alpha-5(VI) chains, Collagen alpha-6(VI) chains
  Collagen alpha-3(VI) chains = any of 3x4Hyp-3Hyp-GalHyl-COL6A3(26-3177), 3x4Hyp-3Hyp-5Hyl-COL6A3(26-3177), 3x4Hyp-3Hyp-GlcGalHyl-COL6A3(26-3177), 3x4Hyp-3Hyp-COL6A3(26-3177), 3x4Hyp-GalHyl-COL6A3(26-3177), 3x4Hyp-5Hyl-COL6A3(26-3177), 3x4Hyp-GlcGalHyl-COL6A3(26-3177), 3x4Hyp-COL6A3(26-3177), GalHyl-COL6A3(26-3177), 5Hyl-COL6A3(26-3177), COL6A3(26-3177), GlcGalHyl-COL6A3(26-3177)
  3x4Hyp-3Hyp-GalHyl-COL6A3(26-3177): with 3 x (2S,4R)-4-hydroxyproline, (2S,3S)-3-hydroxyproline, O5-galactosyl-L-hydroxylysine
  3x4Hyp-3Hyp-5Hyl-COL6A3(26-3177): with 3 x (2S,4R)-4-hydroxyproline, (2S,3S)-3-hydroxyproline, (2S,5R)-5-hydroxylysine
  3x4Hyp-3Hyp-GlcGalHyl-COL6A3(26-3177): with 3 x (2S,4R)-4-hydroxyproline, (2S,3S)-3-hydroxyproline, O5-glucosylgalactosyl-L-hydroxylysine
  3x4Hyp-3Hyp-COL6A3(26-3177): with 3 x (2S,4R)-4-hydroxyproline, (2S,3S)-3-hydroxyproline
  3x4Hyp-GalHyl-COL6A3(26-3177): with 3 x (2S,4R)-4-hydroxyproline, O5-galactosyl-L-hydroxylysine
  3x4Hyp-5Hyl-COL6A3(26-3177): with 3 x (2S,4R)-4-hydroxyproline, (2S,5R)-5-hydroxylysine
  3x4Hyp-GlcGalHyl-COL6A3(26-3177): with 3 x (2S,4R)-4-hydroxyproline, O5-glucosylgalactosyl-L-hydroxylysine
  3x4Hyp-COL6A3(26-3177): with 3 x (2S,4R)-4-hydroxyproline
  GalHyl-COL6A3(26-3177): with O5-galactosyl-L-hydroxylysine
  5Hyl-COL6A3(26-3177): with (2S,5R)-5-hydroxylysine
  GlcGalHyl-COL6A3(26-3177): with O5-glucosylgalactosyl-L-hydroxylysine
  Collagen alpha-5(VI) chains = any of 3Hyp-4Hyp-GalHyl-COL6A5, 3Hyp-4Hyp-5Hyl-COL6A5, 3Hyp-4Hyp-GlcGalHyl-COL6A5, 3Hyp-4Hyp-COL6A5, 4Hyp-GalHyl-COL6A5, 4Hyp-5Hyl-COL6A5, 4Hyp-GlcGalHyl-COL6A5, 4Hyp-COL6A5, GalHyl-COL6A5, 5Hyl-COL6A5, COL6A5, GlcGalHyl-COL6A5
  3Hyp-4Hyp-GalHyl-COL6A5: with (2S,4R)-4-hydroxyproline, (2S,3S)-3-hydroxyproline, O5-galactosyl-L-hydroxylysine
  3Hyp-4Hyp-5Hyl-COL6A5: with (2S,4R)-4-hydroxyproline, (2S,3S)-3-hydroxyproline, (2S,5R)-5-hydroxylysine
  3Hyp-4Hyp-GlcGalHyl-COL6A5: with (2S,4R)-4-hydroxyproline, (2S,3S)-3-hydroxyproline, O5-glucosylgalactosyl-L-hydroxylysine
  3Hyp-4Hyp-COL6A5: with (2S,4R)-4-hydroxyproline, (2S,3S)-3-hydroxyproline
  4Hyp-GalHyl-COL6A5: with (2S,4R)-4-hydroxyproline, O5-galactosyl-L-hydroxylysine
  4Hyp-5Hyl-COL6A5: with (2S,4R)-4-hydroxyproline, (2S,5R)-5-hydroxylysine
  4Hyp-GlcGalHyl-COL6A5: with (2S,4R)-4-hydroxyproline, O5-glucosylgalactosyl-L-hydroxylysine
  4Hyp-COL6A5: with (2S,4R)-4-hydroxyproline
  GalHyl-COL6A5: with O5-galactosyl-L-hydroxylysine
  5Hyl-COL6A5: with (2S,5R)-5-hydroxylysine
  GlcGalHyl-COL6A5: with O5-glucosylgalactosyl-L-hydroxylysine
  Collagen alpha-6(VI) chains = any of 3Hyp-4Hyp-GalHyl-COL6A6, 3Hyp-4Hyp-5Hyl-COL6A6, 3Hyp-4Hyp-GlcGalHyl-COL6A6, 3Hyp-4Hyp-COL6A6, 4Hyp-GalHyl-COL6A6, 4Hyp-5Hyl-COL6A6, 4Hyp-GlcGalHyl-COL6A6, 4Hyp-COL6A6, GalHyl-COL6A6, 5Hyl-COL6A6, COL6A6, GlcGalHyl-COL6A6
  3Hyp-4Hyp-GalHyl-COL6A6: with (2S,4R)-4-hydroxyproline, (2S,3S)-3-hydroxyproline, O5-galactosyl-L-hydroxylysine
  3Hyp-4Hyp-5Hyl-COL6A6: with (2S,4R)-4-hydroxyproline, (2S,3S)-3-hydroxyproline, (2S,5R)-5-hydroxylysine
  3Hyp-4Hyp-GlcGalHyl-COL6A6: with (2S,4R)-4-hydroxyproline, (2S,3S)-3-hydroxyproline, O5-glucosylgalactosyl-L-hydroxylysine
  3Hyp-4Hyp-COL6A6: with (2S,4R)-4-hydroxyproline, (2S,3S)-3-hydroxyproline
  4Hyp-GalHyl-COL6A6: with (2S,4R)-4-hydroxyproline, O5-galactosyl-L-hydroxylysine
  4Hyp-5Hyl-COL6A6: with (2S,4R)-4-hydroxyproline, (2S,5R)-5-hydroxylysine
  4Hyp-GlcGalHyl-COL6A6: with (2S,4R)-4-hydroxyproline, O5-glucosylgalactosyl-L-hydroxylysine
  4Hyp-COL6A6: with (2S,4R)-4-hydroxyproline
  GalHyl-COL6A6: with O5-galactosyl-L-hydroxylysine
  5Hyl-COL6A6: with (2S,5R)-5-hydroxylysine
  GlcGalHyl-COL6A6: with O5-glucosylgalactosyl-L-hydroxylysine
  Heparan sulphate = any of Heparan sulfate N-acetyl-alpha-D-glucosaminide, Heparan sulfate alpha-D-glucosaminide
  Heparan sulfate N-acetyl-alpha-D-glucosaminide = heparan sulfate N-acetyl-alpha-D-glucosaminide polyanion
  Heparan sulfate alpha-D-glucosaminide = heparan sulfate alpha-D-glucosaminide polyanion
  Thrombospondin = any of THBS1, THBS2, THBS3, THBS4
  PDGF A and B chains with retention motif = any of PDGFB(82-241), PDGFA-1
  PDGF A and B chains:ECM complex = complex of Extracellular matrix ligands, 2 PDGF A and B chains with retention motif
References, PMID: 1639841, 10508235, 1311092, 9334164, 8900172

11. Release of novel PDGFs as latent factors
Inputs: Novel PDGF precursor dimers (CC, DD) [Golgi membrane]
Outputs: Novel PDGF precursor dimers (CC, DD) [extracellular region]
Novel PDGFs both PDGF-CC and PDGF-DD dimers are secreted as latent factors without removal of the N-terminal CUB domain. These require further activation by extracellular proteolysis.
Where:
  Novel PDGF precursor dimers (CC, DD) = any of PDGF-C chain precursor dimer, PDGF-D chain precursor dimer
References, PMID: 15207811
Followed by: step 12

12. Extracellular processing of novel PDGFs
Inputs: Novel PDGF precursor dimers (CC, DD)
Outputs: 2 Cleaved novel PDGF fragments + Active PDGF dimers (CC, DD)
Location: extracellular region
Catalysed by: serine-type endopeptidases involved in novel PDGF processing, serine-type endopeptidase activity (EC 3.4.21.-)
During the extracellular proteolytic activation of PDGF-C and PDGF-D chains, the CUB domains is removed and plasmin protease has been shown to proteolytically cleave within the hinge regions, and thus releasing the corresponding growth factor domains. In addition the protease tissue-type plasminogen activator (tPA) is also involved in the activation of PDGF-CC but not able to cleave and activate PDGF-DD.
Where:
  Cleaved novel PDGF fragments = any of PDGFC-1(24-234), PDGFD(19-247)
  Active PDGF dimers (CC, DD) = any of PDGF-C chain dimer, PDGF-D chain dimer
  PDGF-C chain dimer = complex of 2 PDGFC-1(235-345)
  PDGF-D chain dimer = complex of 2 PDGFD(248-370)
  serine-type endopeptidases involved in novel PDGF processing = any of PLAT(36-562), Plasmin
  Plasmin = complex of PLG(20-580), PLG(581-810)
References, PMID: 15207811

13. PDGFRs bind type II TKI
Inputs: type II PDGFR-binding tyrosine kinase inhibitors [cytosol] + PDGFRA, PDGFRB [plasma membrane]
Outputs: PDGFR:type II PDGFR-binding TKIs [plasma membrane]
Wild-type PDGFRA and PDGFRB can be bound and inhibited by class II tyrosine kinase inhibitors including imatinib, nilotinib, sorafenib, sunitinib, ripretinib and others (Lombardo et al, 2004; Chen et la, 2006; Matsui et al, 2008; Liu et al, 2011; Hilberg et al, 2008; Hilberg et al 2017; Wilhelm et al 2002; Strumberg et al, 2005; Mendel et al, 2003; Roskoski, 2007; Smith et al, 2019). Type II inhibitors bind to the inactive conformation of the kinase and prevent its activation (reviewed in Roskoski, 2018; Papadopoulos and Lennartsson, 2018).
References, PMID: 29408302, 17367763, 29263244, 21251937, 29137923, 18559524, 12538485, 31085175, 12369853, 15615512, 16436588, 17943726, 16474853

14. Olaratumab binds PDGFRA
Inputs: IMC-3G3 (9172) [extracellular region] + PDGFRA [plasma membrane]
Outputs: PDGFRA:olaratumab [plasma membrane]
Olaratumab is an anti-PDGFRA specific monoclonal antibody that blocks the binding of PDGF-AA, PDGF-BB and PDGF-CC (Loizos et al, 2005). Olaratumab inhibits proliferation of a number of tumor cell lines and is approved for treatment of soft tissue sarcoma (Gerber et al, 2012; Loizos et al, 2005; Matei et al, 2006; Russell et al, 2010; Stock et al, 2007).
References, PMID: 20813817, 22933705, 17604334, 16331269, 15767546

15. PDGFRs bind type I TKI
Inputs: PDGF alpha receptor: PDGF dimers [plasma membrane] + type I PDGFR-binding tyrosine kinase inhibitors [cytosol]
Outputs: PDGFR:type I PDGFR-binding TKIs [plasma membrane]
Wild-type PDGFRA and PDGFRB can be bound and inhibited by class I tyrosine kinase inhibitors including pazopanib, avapritinib, and crenolanib (Gril et al, 2013; Wang et al, 2014; Mathias et al, 2015; Meliau et al, 2017; reviewed in Klug et al, 2018). Type I inhibitors bind in the ATP binding site of the active conformation and prevent full activation of the kinase (reviewed in Roskoski, 2018).
References, PMID: 25328409, 29408302, 29093181, 28435517, 23583652, 25597754, 29964125

Genes (sub-pathways included) (54): 9172, BCAR1, COL4A1, COL4A2, COL4A3, COL4A4, COL4A5, COL6A1, COL6A2, COL6A3, COL6A5, COL6A6, COL9A1, COL9A2, COL9A3, CRK, CRKL, FURIN, GRB2, GRB7, HRAS, KRAS, NCK1, NCK2, NRAS, PDGFA, PDGFB, PDGFC, PDGFD, PDGFRA, PDGFRB, PIK3CA, PIK3CB, PIK3R1, PIK3R2, PLAT, PLCG1, PLG, PTPN11, PTPN12, RAPGEF1, RASA1, SOS1, SPP1, SRC, STAT1, STAT3, STAT5A, STAT5B, STAT6, THBS1, THBS2, THBS3, THBS4